Cntn1
Organism: Mus musculus
Protein name: Contactin-1

Ligands in cell-cell communication lists:
Cntn2 (Contactin-2): listed by Baccin 2020, Cain 2020, CellTalkDB, ConnectomeDB2025, LIANA mouse consensus, NicheNet v1, OmniPath ligrecextra, Skelly 2018; inferred from the human pair; predicted; membrane ligand; curators' verdict: not expressed; PMID 27871938, 12139915
L1cam (Neural cell adhesion molecule L1): listed by Baccin 2020, Cain 2020, CellTalkDB, ConnectomeDB2025, LIANA mouse consensus, NicheNet v1, Skelly 2018; predicted; membrane ligand; curators' verdict: not expressed; PMID 27871938, 17189949, 7595520
Tnc (Tenascin): listed by Baccin 2020, Cain 2020, ConnectomeDB2025, LIANA mouse consensus, NicheNet v1, OmniPath ligrecextra, Skelly 2018; predicted; ecm ligand; curators' verdict: not expressed; PMID 10103110
Nfasc (Neurofascin): listed by Baccin 2020, NicheNet v1; membrane ligand; curators' verdict: correct
App (Amyloid-beta precursor protein): listed by NicheNet v1; predicted
B7ZCD3: listed by OmniPath ligrecextra; PMID 7595520
Cntnap1 (Contactin-associated protein 1): listed by NicheNet v1; predicted
Ncam1 (Neural cell adhesion molecule 1): listed by ConnectomeDB2025; inferred from the human pair; PMID 12139915
Negr1 (Neuronal growth regulator 1): listed by NicheNet v1; predicted
Ptprz1 (Receptor-type tyrosine-protein phosphatase zeta): listed by ConnectomeDB2025; PMID 10103110, 20133774, 21969550, 7628014
Rtn4 (Reticulon-4): listed by NicheNet v1; predicted
Tnr (Tenascin-R): listed by ConnectomeDB2025; inferred from the human pair; PMID 16899820